Transport systems of one family in the Transporter Classification Database (Putative transport proteins).

Uncharacterized protein (UP) of 195 aas with 4 TMSs and a proposed PhoR domain
Example: UP of Lokiarchaeum sp.
Protein: KKK44059 - KKK44059.1 hypothetical protein Lokiarch_21530 - Lokiarchaeum sp. GC14_75 - 4 TMS

UP of 198 aas and 4 TMSs
Example: UP of a Crenarchaeota group-6 archaeon AD8-1
Protein: KON33264 - KON33264.1 hypothetical protein AC479_05220 - miscellaneous Crenarchaeota group-6 archaeon AD8-1 - 4 TMS

UP of 190 aas and 4 TMSs
Example: UP of Methanomassiliicoccus luminyensis
Protein: WP_019177798 - WP_019177798.1 hypothetical protein - Methanomassiliicoccus luminyensis - 4 TMS

Together, these records describe The Uncharacterized Membrane Protein of 4 TMSs (UMP4) Family (TC 9.B.332).